Drug: Aluminum subacetate (USP)
KEGG drug D02866

Properties:
  Formula: C4H7AlO5
  Exact mass: 162.0109
  Mol weight: 162.08

Efficacy:
  Astringent

Cross-references:
  CAS: 142-03-0
  PubChem: 17397023
  NIKKAJI: J193.633F
